Curated chemical-gene interactions, Comparative Toxicogenomics Database (part 7 of 9)
Organism: Rattus norvegicus

- [the compound co-treated with perfluorooctanoic acid] results in increased expression of PHGDH mRNA (PMID 35163327)
- [the compound co-treated with perfluorooctanoic acid] results in decreased expression of PHKA1 mRNA (PMID 35163327)
- [the compound co-treated with perfluorooctanoic acid] results in decreased expression of PHKB mRNA (PMID 35163327)
- [the compound co-treated with perfluorooctanoic acid] results in decreased expression of PHKG1 mRNA (PMID 35163327)
- [the compound co-treated with perfluorooctanoic acid] results in increased expression of PHLDB3 mRNA (PMID 35163327)
- [the compound co-treated with perfluorooctanoic acid] results in decreased expression of PHOSPHO1 mRNA (PMID 35163327)
- [the compound co-treated with perfluorooctanoic acid] affects the expression of PHTF2 mRNA (PMID 35163327)
- [the compound co-treated with perfluorooctanoic acid] results in decreased expression of PHYHIPL mRNA (PMID 35163327)
- [the compound co-treated with perfluorooctanoic acid] results in decreased expression of PI15 mRNA (PMID 35163327)
- [the compound co-treated with perfluorooctanoic acid] results in increased expression of PID1 mRNA (PMID 35163327)
- [the compound co-treated with perfluorooctanoic acid] results in decreased expression of PIF1 mRNA (PMID 35163327)
- [the compound co-treated with perfluorooctanoic acid] results in decreased expression of PIGF mRNA (PMID 35163327)
- [the compound co-treated with perfluorooctanoic acid] results in decreased expression of PIRT mRNA (PMID 35163327)
- [the compound co-treated with perfluorooctanoic acid] results in decreased expression of PITPNM3 mRNA (PMID 35163327)
- [the compound co-treated with perfluorooctanoic acid] results in decreased expression of PITX1 mRNA (PMID 35163327)
- [the compound co-treated with perfluorooctanoic acid] results in decreased expression of PITX2 mRNA (PMID 35163327)
- [the compound co-treated with perfluorooctanoic acid] results in decreased expression of PITX3 mRNA (PMID 35163327)
- [the compound co-treated with perfluorooctanoic acid] results in increased expression of PKD1L2 mRNA (PMID 35163327)
- [the compound co-treated with perfluorooctanoic acid] results in increased expression of PKD2L1 mRNA (PMID 35163327)
- [the compound co-treated with perfluorooctanoic acid] results in decreased expression of PKIA mRNA (PMID 35163327)
- [the compound co-treated with perfluorooctanoic acid] results in decreased expression of PKP3 mRNA (PMID 35163327)
- [the compound co-treated with perfluorooctanoic acid] results in decreased expression of PLA1A mRNA (PMID 35163327)
- [the compound co-treated with perfluorooctanoic acid] results in increased expression of PLA2G16 mRNA (PMID 35163327)
- [the compound co-treated with perfluorooctanoic acid] results in increased expression of PLA2G2A mRNA (PMID 35163327)
- [the compound co-treated with perfluorooctanoic acid] results in decreased expression of PLAC9 mRNA (PMID 35163327)
- [the compound co-treated with perfluorooctanoic acid] results in increased expression of PLAGL1 mRNA (PMID 35163327)
- [the compound co-treated with perfluorooctanoic acid] results in decreased expression of PLAU mRNA (PMID 35163327)
- [the compound co-treated with perfluorooctanoic acid] results in increased expression of PLAUR mRNA (PMID 35163327)
- [the compound co-treated with perfluorooctanoic acid] results in increased expression of PLBD1 mRNA (PMID 35163327)
- [the compound co-treated with perfluorooctanoic acid] results in decreased expression of PLCD4 mRNA (PMID 35163327)
- [the compound co-treated with perfluorooctanoic acid] results in decreased expression of PLCH2 mRNA (PMID 35163327)
- [the compound co-treated with perfluorooctanoic acid] results in increased expression of PLCL1 mRNA (PMID 35163327)
- [the compound co-treated with perfluorooctanoic acid] results in increased expression of PLEK mRNA (PMID 35163327)
- [the compound co-treated with perfluorooctanoic acid] results in decreased expression of PLEK2 mRNA (PMID 35163327)
- [the compound co-treated with perfluorooctanoic acid] results in decreased expression of PLEKHA7 mRNA (PMID 35163327)
- [the compound co-treated with perfluorooctanoic acid] affects the expression of PLEKHG6 mRNA (PMID 35163327)
- [the compound co-treated with perfluorooctanoic acid] results in decreased expression of PLEKHH2 mRNA (PMID 35163327)
- [the compound co-treated with perfluorooctanoic acid] results in decreased expression of PLGRKT mRNA (PMID 35163327)
- [the compound co-treated with perfluorooctanoic acid] results in increased expression of PLIN1 mRNA (PMID 35163327)
- [the compound co-treated with perfluorooctanoic acid] results in increased expression of PLIN4 mRNA (PMID 35163327)
- [the compound co-treated with perfluorooctanoic acid] results in increased expression of PLIN5 mRNA (PMID 35163327)
- [the compound co-treated with perfluorooctanoic acid] results in increased expression of PLN mRNA (PMID 35163327)
- [the compound co-treated with perfluorooctanoic acid] results in increased expression of PLP1 mRNA (PMID 35163327)
- [the compound co-treated with perfluorooctanoic acid] results in decreased expression of PLPP7 mRNA (PMID 35163327)
- [the compound co-treated with perfluorooctanoic acid] results in decreased expression of PLPPR2 mRNA (PMID 35163327)
- [the compound co-treated with perfluorooctanoic acid] results in decreased expression of PLPPR4 mRNA (PMID 35163327)
- [the compound co-treated with perfluorooctanoic acid] results in decreased expression of PLS1 mRNA (PMID 35163327)
- [the compound co-treated with perfluorooctanoic acid] results in increased expression of PLVAP mRNA (PMID 35163327)
- [the compound co-treated with perfluorooctanoic acid] results in decreased expression of PLXDC1 mRNA (PMID 35163327)
- [the compound co-treated with perfluorooctanoic acid] results in decreased expression of PLXNB1 mRNA (PMID 35163327)
- [the compound co-treated with perfluorooctanoic acid] results in increased expression of PM20D1 mRNA (PMID 35163327)
- [the compound co-treated with perfluorooctanoic acid] results in increased expression of PMEPA1 mRNA (PMID 35163327)
- [the compound co-treated with perfluorooctanoic acid] results in increased expression of PMP2 mRNA (PMID 35163327)
- [the compound co-treated with perfluorooctanoic acid] results in increased expression of PMP22 mRNA (PMID 35163327)
- [the compound co-treated with perfluorooctanoic acid] results in decreased expression of PNMA8B mRNA (PMID 35163327)
- [the compound co-treated with perfluorooctanoic acid] results in increased expression of PNPLA2 mRNA (PMID 35163327)
- [the compound co-treated with perfluorooctanoic acid] results in increased expression of PODXL mRNA (PMID 35163327)
- [the compound co-treated with perfluorooctanoic acid] results in increased expression of POLA2 mRNA (PMID 35163327)
- [the compound co-treated with perfluorooctanoic acid] results in decreased expression of POLR3G mRNA (PMID 35163327)
- [the compound co-treated with perfluorooctanoic acid] results in decreased expression of POPDC2 mRNA (PMID 35163327)
- [the compound co-treated with perfluorooctanoic acid] results in decreased expression of POPDC3 mRNA (PMID 35163327)
- [the compound co-treated with perfluorooctanoic acid] results in decreased expression of POSTN mRNA (PMID 35163327)
- [the compound co-treated with perfluorooctanoic acid] results in decreased expression of POU2F1 mRNA (PMID 35163327)
- [the compound co-treated with perfluorooctanoic acid] results in increased expression of PPARG mRNA (PMID 35163327)
- [the compound co-treated with perfluorooctanoic acid] results in decreased expression of PPARGC1A mRNA (PMID 35163327)
- [the compound co-treated with perfluorooctanoic acid] results in decreased expression of PPIC mRNA (PMID 35163327)
- [the compound co-treated with perfluorooctanoic acid] results in decreased expression of PPIH mRNA (PMID 35163327)
- [the compound co-treated with perfluorooctanoic acid] results in decreased expression of PPM1H mRNA (PMID 35163327)
- [the compound co-treated with perfluorooctanoic acid] results in decreased expression of PPM1J mRNA (PMID 35163327)
- [the compound co-treated with perfluorooctanoic acid] results in decreased expression of PPM1K mRNA (PMID 35163327)
- [the compound co-treated with perfluorooctanoic acid] results in decreased expression of PPP1R13L mRNA (PMID 35163327)
- [the compound co-treated with perfluorooctanoic acid] results in increased expression of PPP1R14A mRNA (PMID 35163327)
- [the compound co-treated with perfluorooctanoic acid] results in decreased expression of PPP1R14C mRNA (PMID 35163327)
- [the compound co-treated with perfluorooctanoic acid] results in decreased expression of PPP1R27 mRNA (PMID 35163327)
- [the compound co-treated with perfluorooctanoic acid] results in decreased expression of PPP1R3A mRNA (PMID 35163327)
- [the compound co-treated with perfluorooctanoic acid] results in decreased expression of PPP1R3C mRNA (PMID 35163327)
- [the compound co-treated with perfluorooctanoic acid] results in increased expression of PPP1R3D mRNA (PMID 35163327)
- [the compound co-treated with perfluorooctanoic acid] results in decreased expression of PPP2R3A mRNA (PMID 35163327)
- [the compound co-treated with perfluorooctanoic acid] results in increased expression of PRAF2 mRNA (PMID 35163327)
- [the compound co-treated with perfluorooctanoic acid] results in decreased expression of PRAG1 mRNA (PMID 35163327)
- [the compound co-treated with perfluorooctanoic acid] results in decreased expression of PRDM11 mRNA (PMID 35163327)
- [the compound co-treated with perfluorooctanoic acid] results in increased expression of PRDM8 mRNA (PMID 35163327)
- [the compound co-treated with perfluorooctanoic acid] results in decreased expression of PRDM9 mRNA (PMID 35163327)
- [the compound co-treated with perfluorooctanoic acid] results in decreased expression of PRDX3 mRNA (PMID 35163327)
- [the compound co-treated with perfluorooctanoic acid] results in decreased expression of PRDX4 mRNA (PMID 35163327)
- [the compound co-treated with perfluorooctanoic acid] results in decreased expression of PRG4 mRNA (PMID 35163327)
- [the compound co-treated with perfluorooctanoic acid] results in decreased expression of PRICKLE2 mRNA (PMID 35163327)
- [the compound co-treated with perfluorooctanoic acid] results in decreased expression of PRKAB2 mRNA (PMID 35163327)
- [the compound co-treated with perfluorooctanoic acid] results in decreased expression of PRKAG3 mRNA (PMID 35163327)
- [the compound co-treated with perfluorooctanoic acid] results in increased expression of PRKAR2B mRNA (PMID 35163327)
- [the compound co-treated with perfluorooctanoic acid] results in decreased expression of PRKCQ mRNA (PMID 35163327)
- [the compound co-treated with perfluorooctanoic acid] results in decreased expression of PRLR mRNA (PMID 35163327)
- [the compound co-treated with perfluorooctanoic acid] results in decreased expression of PROC mRNA (PMID 35163327)
- [the compound co-treated with perfluorooctanoic acid] results in increased expression of PRODH2 mRNA (PMID 35163327)
- [the compound co-treated with perfluorooctanoic acid] results in decreased expression of PROM2 mRNA (PMID 35163327)
- [the compound co-treated with perfluorooctanoic acid] results in decreased expression of PROSER2 mRNA (PMID 35163327)
- [the compound co-treated with perfluorooctanoic acid] results in decreased expression of PROX1 mRNA (PMID 35163327)
- [the compound co-treated with perfluorooctanoic acid] results in increased expression of PRPS2 mRNA (PMID 35163327)
- [the compound co-treated with perfluorooctanoic acid] results in decreased expression of PRR15L mRNA (PMID 35163327)
- [the compound co-treated with perfluorooctanoic acid] results in increased expression of PRR15L mRNA (PMID 35163327)
- [the compound co-treated with perfluorooctanoic acid] results in increased expression of PRR29 mRNA (PMID 35163327)
- [the compound co-treated with perfluorooctanoic acid] results in increased expression of PRR32 mRNA (PMID 35163327)
- [the compound co-treated with perfluorooctanoic acid] results in decreased expression of PRR36 mRNA (PMID 35163327)
- [the compound co-treated with perfluorooctanoic acid] results in increased expression of PRR7 mRNA (PMID 35163327)
- [the compound co-treated with perfluorooctanoic acid] results in decreased expression of PRR9 mRNA (PMID 35163327)
- [the compound co-treated with perfluorooctanoic acid] results in decreased expression of PRRT2 mRNA (PMID 35163327)
- [the compound co-treated with perfluorooctanoic acid] results in decreased expression of PRSS16 mRNA (PMID 35163327)
- [the compound co-treated with perfluorooctanoic acid] results in increased expression of PRX mRNA (PMID 35163327)
- [the compound co-treated with perfluorooctanoic acid] results in increased expression of PRXL2B mRNA (PMID 35163327)
- [the compound co-treated with perfluorooctanoic acid] results in decreased expression of PSMB4 mRNA (PMID 35163327)
- [the compound co-treated with perfluorooctanoic acid] results in increased expression of PSMG2 mRNA (PMID 35163327)
- [the compound co-treated with perfluorooctanoic acid] results in decreased expression of PSORS1C2 mRNA (PMID 35163327)
- [the compound co-treated with perfluorooctanoic acid] results in increased expression of PTCH2 mRNA (PMID 35163327)
- [the compound co-treated with perfluorooctanoic acid] results in increased expression of PTGER3 mRNA (PMID 35163327)
- [the compound co-treated with perfluorooctanoic acid] results in decreased expression of PTGES3L mRNA (PMID 35163327)
- [the compound co-treated with perfluorooctanoic acid] affects the expression of PTP4A3 mRNA (PMID 35163327)
- [the compound co-treated with perfluorooctanoic acid] results in decreased expression of PTPN13 mRNA (PMID 35163327)
- [the compound co-treated with perfluorooctanoic acid] results in decreased expression of PTPN3 mRNA (PMID 35163327)
- [the compound co-treated with perfluorooctanoic acid] results in increased expression of PTPRB mRNA (PMID 35163327)
- [the compound co-treated with perfluorooctanoic acid] results in decreased expression of PTPRF mRNA (PMID 35163327)
- [the compound co-treated with perfluorooctanoic acid] results in decreased expression of PTPRN mRNA (PMID 35163327)
- [the compound co-treated with perfluorooctanoic acid] results in decreased expression of PTPRT mRNA (PMID 35163327)
- [the compound co-treated with perfluorooctanoic acid] results in decreased expression of PTPRZ1 mRNA (PMID 35163327)
- [the compound co-treated with perfluorooctanoic acid] results in decreased expression of PVALB mRNA (PMID 35163327)
- [the compound co-treated with perfluorooctanoic acid] results in increased expression of PXDC1 mRNA (PMID 35163327)
- [the compound co-treated with perfluorooctanoic acid] results in increased expression of PXDN mRNA (PMID 35163327)
- [the compound co-treated with perfluorooctanoic acid] results in increased expression of PXMP2 mRNA (PMID 35163327)
- [the compound co-treated with perfluorooctanoic acid] results in increased expression of PYGL mRNA (PMID 35163327)
- [the compound co-treated with perfluorooctanoic acid] results in decreased expression of PYGM mRNA (PMID 35163327)
- [the compound co-treated with perfluorooctanoic acid] results in increased expression of QDPR mRNA (PMID 35163327)
- [the compound co-treated with perfluorooctanoic acid] results in decreased expression of QPRT mRNA (PMID 35163327)
- [the compound co-treated with perfluorooctanoic acid] results in decreased expression of QRICH2 mRNA (PMID 35163327)
- [the compound co-treated with perfluorooctanoic acid] results in decreased expression of RAB11FIP1 mRNA (PMID 35163327)
- [the compound co-treated with perfluorooctanoic acid] results in increased expression of RAB39A mRNA (PMID 35163327)
- [the compound co-treated with perfluorooctanoic acid] results in increased expression of RAB3B mRNA (PMID 35163327)
- [the compound co-treated with perfluorooctanoic acid] results in decreased expression of RAB3IP mRNA (PMID 35163327)
- [the compound co-treated with perfluorooctanoic acid] results in decreased expression of RAB40B mRNA (PMID 35163327)
- [the compound co-treated with perfluorooctanoic acid] results in decreased expression of RAD54B mRNA (PMID 35163327)
- [the compound co-treated with perfluorooctanoic acid] results in decreased expression of RADIL mRNA (PMID 35163327)
- [the compound co-treated with perfluorooctanoic acid] results in increased expression of RAI2 mRNA (PMID 35163327)
- [the compound co-treated with perfluorooctanoic acid] results in increased expression of RAMP1 mRNA (PMID 35163327)
- [the compound co-treated with perfluorooctanoic acid] results in decreased expression of RAMP3 mRNA (PMID 35163327)
- [the compound co-treated with perfluorooctanoic acid] results in decreased expression of RAP1GAP mRNA (PMID 35163327)
- [the compound co-treated with perfluorooctanoic acid] results in decreased expression of RAP1GAP2 mRNA (PMID 35163327)
- [the compound co-treated with perfluorooctanoic acid] results in increased expression of RAPH1 mRNA (PMID 35163327)
- [the compound co-treated with perfluorooctanoic acid] results in increased expression of RARB mRNA (PMID 35163327)
- [the compound co-treated with perfluorooctanoic acid] results in increased expression of RASA4 mRNA (PMID 35163327)
- [the compound co-treated with perfluorooctanoic acid] results in decreased expression of RASAL1 mRNA (PMID 35163327)
- [the compound co-treated with perfluorooctanoic acid] results in increased expression of RASD1 mRNA (PMID 35163327)
- [the compound co-treated with perfluorooctanoic acid] results in decreased expression of RASD2 mRNA (PMID 35163327)
- [the compound co-treated with perfluorooctanoic acid] results in decreased expression of RASGEF1C mRNA (PMID 35163327)
- [the compound co-treated with perfluorooctanoic acid] results in decreased expression of RASGRP1 mRNA (PMID 35163327)
- [the compound co-treated with perfluorooctanoic acid] results in increased expression of RASIP1 mRNA (PMID 35163327)
- [the compound co-treated with perfluorooctanoic acid] results in decreased expression of RASL10B mRNA (PMID 35163327)
- [the compound co-treated with perfluorooctanoic acid] results in increased expression of RASSF10 mRNA (PMID 35163327)
- [the compound co-treated with perfluorooctanoic acid] results in decreased expression of RASSF6 mRNA (PMID 35163327)
- [the compound co-treated with perfluorooctanoic acid] results in increased expression of RB1 mRNA (PMID 35163327)
- [the compound co-treated with perfluorooctanoic acid] results in decreased expression of RBBP8NL mRNA (PMID 35163327)
- [the compound co-treated with perfluorooctanoic acid] results in decreased expression of RBFOX1 mRNA (PMID 35163327)
- [the compound co-treated with perfluorooctanoic acid] results in decreased expression of RBM20 mRNA (PMID 35163327)
- [the compound co-treated with perfluorooctanoic acid] results in decreased expression of RBM24 mRNA (PMID 35163327)
- [the compound co-treated with perfluorooctanoic acid] results in increased expression of RBM33 mRNA (PMID 35163327)
- [the compound co-treated with perfluorooctanoic acid] results in increased expression of RBMS3 mRNA (PMID 35163327)
- [the compound co-treated with perfluorooctanoic acid] results in increased expression of RBP4 mRNA (PMID 35163327)
- [the compound co-treated with perfluorooctanoic acid] results in increased expression of RBPMS mRNA (PMID 35163327)
- [the compound co-treated with perfluorooctanoic acid] results in increased expression of RBPMS2 mRNA (PMID 35163327)
- [the compound co-treated with perfluorooctanoic acid] results in decreased expression of RCHY1 mRNA (PMID 35163327)
- [the compound co-treated with perfluorooctanoic acid] results in increased expression of RCOR3 mRNA (PMID 35163327)
- [the compound co-treated with perfluorooctanoic acid] results in decreased expression of REEP1 mRNA (PMID 35163327)
- [the compound co-treated with perfluorooctanoic acid] results in decreased expression of REEP2 mRNA (PMID 35163327)
- [the compound co-treated with perfluorooctanoic acid] results in decreased expression of REG1A mRNA (PMID 35163327)
- [the compound co-treated with perfluorooctanoic acid] results in decreased expression of RELT mRNA (PMID 35163327)
- [the compound co-treated with perfluorooctanoic acid] results in decreased expression of REM2 mRNA (PMID 35163327)
- [the compound co-treated with perfluorooctanoic acid] results in decreased expression of RERG mRNA (PMID 35163327)
- [the compound co-treated with perfluorooctanoic acid] results in decreased expression of RET mRNA (PMID 35163327)
- [the compound co-treated with perfluorooctanoic acid] results in increased expression of RETSAT mRNA (PMID 35163327)
- [the compound co-treated with perfluorooctanoic acid] results in decreased expression of REXO5 mRNA (PMID 35163327)
- [the compound co-treated with perfluorooctanoic acid] results in decreased expression of RFXAP mRNA (PMID 35163327)
- [the compound co-treated with perfluorooctanoic acid] results in increased expression of RGCC mRNA (PMID 35163327)
- [the compound co-treated with perfluorooctanoic acid] results in decreased expression of RGD1565323 mRNA (PMID 35163327)
- [the compound co-treated with perfluorooctanoic acid] results in decreased expression of RGL3 mRNA (PMID 35163327)
- [the compound co-treated with perfluorooctanoic acid] results in decreased expression of RGMA mRNA (PMID 35163327)
- [the compound co-treated with perfluorooctanoic acid] results in increased expression of RGN mRNA (PMID 35163327)
- [the compound co-treated with perfluorooctanoic acid] results in decreased expression of RGS20 mRNA (PMID 35163327)
- [the compound co-treated with perfluorooctanoic acid] results in increased expression of RGS4 mRNA (PMID 35163327)
- [the compound co-treated with perfluorooctanoic acid] results in decreased expression of RHBDD3 mRNA (PMID 35163327)
- [the compound co-treated with perfluorooctanoic acid] results in increased expression of RHBG mRNA (PMID 35163327)
- [the compound co-treated with perfluorooctanoic acid] results in decreased expression of RHOV mRNA (PMID 35163327)
- [the compound co-treated with perfluorooctanoic acid] results in decreased expression of RHPN1 mRNA (PMID 35163327)
- [the compound co-treated with perfluorooctanoic acid] results in decreased expression of RIDA mRNA (PMID 35163327)
- [the compound co-treated with perfluorooctanoic acid] results in increased expression of RIMBP2 mRNA (PMID 35163327)
- [the compound co-treated with perfluorooctanoic acid] results in decreased expression of RIMKLB mRNA (PMID 35163327)
- [the compound co-treated with perfluorooctanoic acid] results in decreased expression of RIMS2 mRNA (PMID 35163327)
- [the compound co-treated with perfluorooctanoic acid] results in decreased expression of RIPOR3 mRNA (PMID 35163327)
- [the compound co-treated with perfluorooctanoic acid] results in increased expression of RND1 mRNA (PMID 35163327)
- [the compound co-treated with perfluorooctanoic acid] results in decreased expression of RNF157 mRNA (PMID 35163327)
- [the compound co-treated with perfluorooctanoic acid] results in decreased expression of RNF180 mRNA (PMID 35163327)
- [the compound co-treated with perfluorooctanoic acid] results in decreased expression of RNF182 mRNA (PMID 35163327)
- [the compound co-treated with perfluorooctanoic acid] results in decreased expression of RNF222 mRNA (PMID 35163327)
- [the compound co-treated with perfluorooctanoic acid] results in decreased expression of RNF7 mRNA (PMID 35163327)
- [the compound co-treated with perfluorooctanoic acid] results in decreased expression of RNPC3 mRNA (PMID 35163327)
- [the compound co-treated with perfluorooctanoic acid] results in decreased expression of ROBO1 mRNA (PMID 35163327)
- [the compound co-treated with perfluorooctanoic acid] results in increased expression of ROBO4 mRNA (PMID 35163327)
- [the compound co-treated with perfluorooctanoic acid] results in increased expression of ROMO1 mRNA (PMID 35163327)
- [the compound co-treated with perfluorooctanoic acid] results in decreased expression of ROR1 mRNA (PMID 35163327)
- [the compound co-treated with perfluorooctanoic acid] results in decreased expression of RORC mRNA (PMID 35163327)
- [the compound co-treated with perfluorooctanoic acid] results in decreased expression of RPA3 mRNA (PMID 35163327)
- [the compound co-treated with perfluorooctanoic acid] results in decreased expression of RPL22L1 mRNA (PMID 35163327)
- [the compound co-treated with perfluorooctanoic acid] results in increased expression of RPL22L1 mRNA (PMID 35163327)
- [the compound co-treated with perfluorooctanoic acid] results in decreased expression of RPL26 mRNA (PMID 35163327)
- [the compound co-treated with perfluorooctanoic acid] results in decreased expression of RPL36A mRNA (PMID 35163327)
- [the compound co-treated with perfluorooctanoic acid] results in decreased expression of RPL3L mRNA (PMID 35163327)
- [the compound co-treated with perfluorooctanoic acid] results in increased expression of RPL8-PS7 mRNA (PMID 35163327)
- [the compound co-treated with perfluorooctanoic acid] results in decreased expression of RPP25 mRNA (PMID 35163327)
- [the compound co-treated with perfluorooctanoic acid] results in decreased expression of RPP25L mRNA (PMID 35163327)
- [the compound co-treated with perfluorooctanoic acid] results in decreased expression of RPS10 mRNA (PMID 35163327)
- [the compound co-treated with perfluorooctanoic acid] results in decreased expression of RPS18L1 mRNA (PMID 35163327)
- [the compound co-treated with perfluorooctanoic acid] results in decreased expression of RPS19 mRNA (PMID 35163327)
- [the compound co-treated with perfluorooctanoic acid] affects the expression of RPS19L2 mRNA (PMID 35163327)
- [the compound co-treated with perfluorooctanoic acid] affects the expression of RPS20 mRNA (PMID 35163327)
- [the compound co-treated with perfluorooctanoic acid] results in decreased expression of RPS21 mRNA (PMID 35163327)
- [the compound co-treated with perfluorooctanoic acid] affects the expression of RPS27L mRNA (PMID 35163327)
- [the compound co-treated with perfluorooctanoic acid] results in decreased expression of RPS3A mRNA (PMID 35163327)
- [the compound co-treated with perfluorooctanoic acid] results in decreased expression of RPS6 mRNA (PMID 35163327)
- [the compound co-treated with perfluorooctanoic acid] results in decreased expression of RPS6KA2 mRNA (PMID 35163327)
- [the compound co-treated with perfluorooctanoic acid] results in decreased expression of RPS6KA6 mRNA (PMID 35163327)
- [the compound co-treated with perfluorooctanoic acid] results in decreased expression of RRAD mRNA (PMID 35163327)
- [the compound co-treated with perfluorooctanoic acid] results in decreased expression of RRAGD mRNA (PMID 35163327)
- [the compound co-treated with perfluorooctanoic acid] results in decreased expression of RSL24D1 mRNA (PMID 35163327)

Compound: Zeranol (MeSH D015029)
